Mitophagy

Organism: Homo sapiens
Source: Reactome R-HSA-5205647; GO: mitophagy (GO:0000423)

Mitophagy is a specific form of autophagy where mitochondria are specifically targeted for degradation by autophagolysosomes. In mammals there are a number of known mechanisms of mitophagy. One ensures maternal inheritance of mitochondrial DNA through the elimination of sperm derived mitochondria. A second is elimination of functional mitochondria during erythrocyte maturation and eye lens maturation. It is established that the outer mitochondrial membrane receptor Nix (or Bnip3l) and autophagosome associated protein LC3 are important for mitochondrial degradation in erythrocytes. A third mechanism is driven by the PINK1 and Parkin (PRKN) proteins. PRKN is recruited to the mitochondria when the mitochondrial membrane potential is reduced due to uncoupling, thereby initiating mitophagy.
Evidence (PubMed): 21179058

Part of: Selective autophagy
Contains the pathways:
- PINK1-PRKN Mediated Mitophagy
- Receptor Mediated Mitophagy

Genes (sub-pathways included) (39): ATG12, ATG5, ATG9A, CSNK2A1, CSNK2A2, CSNK2B, FUNDC1, MAP1LC3A, MAP1LC3B, MFN1, MFN2, MTERF3, OPTN, PGAM5, PINK1, PRKN, RPS27A, SQSTM1, SRC, TBK1, TOMM20, TOMM22, TOMM40, TOMM5, TOMM6, TOMM7, TOMM70, UBA52, UBB, UBC, UBE2D2, UBE2D3, UBE2L3, UBE2N, UBE2V1, ULK1, VDAC1, VDAC2, VDAC3